Reaction: succinyl-CoA:(R)-malate CoA-transferase
KEGG reaction R10641

## Equation
Succinyl-CoA + (R)-Malate <=> Succinate + (R)-Malyl-CoA

## Compounds
* Succinate (C00042, C4H6O4)
* Succinyl-CoA (C00091, C25H40N7O19P3S)
* (R)-Malate (C00497, C4H6O5)
* (R)-Malyl-CoA (C20747, C25H40N7O20P3S)

## Substrate-product pairs
* Succinate / Succinyl-CoA (RC00014)
* (R)-Malate / (R)-Malyl-CoA (RC00014)

## Enzymes
* succinyl-CoA---D-citramalate CoA-transferase (EC 2.8.3.20)

## Orthologs
* succinyl-CoA---D-citramalate CoA-transferase (sct, K18313)

## Cross-references
* RHEA: 40658
